3-(2-hydroxy-2-methylpropyl)cyclohexa-3,5-diene-1,2-dione (cpd47038) in ModelSEED biochemistry

formula C10H12O3, charge 0, mass 180.203; SMILES CC(C)(O)C=C1C=CCC(=O)C1=O; InChIKey AAISZMUFPMVKIL-UHFFFAOYSA-N

MetaCyc CPD-24217

Formed in:
- O2 + FADH2 + carbofuran phenol => H2O + FAD + 3-(2-hydroxy-2-methylpropyl)cyclohexa-3,5-diene-1,2-dione (rxn60049)
Consumed in:
- Donor-H2 + 3-(2-hydroxy-2-methylpropyl)cyclohexa-3,5-diene-1,2-dione <=> Acceptor + 3-(2-hydroxy-2-methylpropyl)benzene-1,2-diol (rxn59826)